Organisms with evidence: Micrococcus luteus, Saccharomyces cerevisiae, Rhodobacter capsulatus, Pantoea agglomerans, Micrococcus luteus, Methanothermobacter marburgensis, Homo sapiens, Capsicum annuum, Bacillus subtilis, Arabidopsis thaliana
Source: PlantCyc 17.0

Reactions in order:
1. (2E,6E)-farnesyl pyrophosphate + 3-methylbut-3-en-1-yl pyrophosphate => geranylgeranyl pyrophosphate + pyrophosphate (EC 2.5.1.29)
   enzyme: geranylgeranyl pyrophosphate synthase [Capsicum annuum], encoded by GGPS1-C; located in plastid; evidence: PMID 1303794, 7888631. Note: The enzyme was isolated by affinity chromatography and purified to homogeneity from Capsicum chromoplasts. It is a homodimeric enzyme. In chromoplasts, this protein behaves as an integral component of the phytoene synthase complex involved in superpathway of carotenoid biosynthesis in plants. The enzyme is devoid of isopentenyl pyrophosphate isomerase activity.
   enzyme: farnesyltranstransferase [Arabidopsis thaliana], encoded by AT3G29430, AT3G32040
   enzyme: geranylgeranyl pyrophosphate synthase [Arabidopsis thaliana], encoded by GGPS4 (AT2G18640); evidence: PMID 10759500. Note: The Arabidopsis thaliana gene GGPS4 when expressed in recombinant E.coli was shown to encode for a protein catalyzing the condensation of farnesyl pyrophosphate (FPP) and isopentenyl pyrophosphate (IPP) to produce geranylgeranyl diphosphate (GGPP). In planta, this geranylgeranyl pyrophosphate synthase was shown to be localized in the endoplasmic reticulum of epidermal cells and leaf guard cells, most likely in its membrane.
   enzyme: geranylgeranyl pyrophosphate synthase [Arabidopsis thaliana], encoded by GGPS1 (AT4G36810); evidence: PMID 10759500, 8016276. Note: The Arabidopsis thaliana gene GGPS1 when expressed in recombinant E.coli was shown to encode for a protein catalyzing the condensation of farnesyl pyrophosphate (FPP) and isopentenyl pyrophosphate (IPP) to produce geranylgeranyl diphosphate (GGPP). In planta, the protein was shown to be localized in the chloroplasts of epidermal cells and leaf guard cells, and in the etioplasts of roots.
   enzyme: geranylgeranyl pyrophosphate synthase [Croton sublyratus], encoded by GGPP; evidence: PMID 10923851, 11217109. Note: A cDNA clone was isolated from leaf tissues of Croton sublyratus and recombinantly expressed in E.coli. The expressed protein contained the highly conserved aspartate-rich motif (DDXX(XX)D). The N-terminal residues have the chloroplast targeting peptide sequence. The cDNA encoded an enzyme that catalyzed the condensation of (2E,6E)-farnesyl diphosphate and isopentenyl diphosphate to produce geranylgeranyl diphosphate (GGPP).
   enzyme: geranylgeranyl diphosphate synthase [Arabidopsis thaliana], encoded by SPS1 (AT1G78510); located in endoplasmic reticulum; evidence: PMID 12437513, 15653808, 15784989. Note: The Arabidopsis thaliana SPS1 gene was shown to encode a protein with polyprenyl diphosphate synthase activity [PMID 12437513, 15653808]. This was assessed both by phenotypical complementation of the Schizosaccharomyces pombe mutant strain Δdps1 and Δdls1 (note that the recombinant protein was a 45-aminoacid mitochondrial targeting signal from Ppt1, which is known to be located in the mitochondria) and the purification and assay of a recombinant form of the protein. In the latter experiment, it was shown that the enzyme can use FPP or GGPP as substrate and catalyzes the formation of a variety of polyprenyl diphosphate products ranging from C25 (geranylgeranyl pyrophosphate) to C45 (all-trans-nonaprenyl diphosphate) (SPP) but the majority is released as SPP especially when GGPP is used as the substrate. Further enzyme characterization demonstrated that GGPP is preferred as a substrate over FPP. Arabidopsis thaliana possesses two isozymes that catalyze the same reaction. SPS2 supplies the precursor of the plastoquinone side-chain, while SPS1 contributes to the biosynthesis of the ubiquinone side-chain.
   enzyme: geranylgeranyl pyrophosphate synthase [Arabidopsis thaliana], encoded by GGPS6 (AT1G49530); evidence: PMID 9349257, 10759500. Note: The Arabidopsis thaliana gene GGPS6 when expressed in recombinant E.coli was shown to encode for a protein catalyzing the condensation of farnesyl pyrophosphate (FPP) and isopentenyl pyrophosphate (IPP) to produce geranylgeranyl diphosphate (GGPP). In the same study, Arabidopsis GGPS6 was expressed in a strain of E.coli containing all the metabolic E. uredovora genes required for the biosynthesis of carotenoids from GGPP. This systems uses a visible screen (yellow color) to determine the expression of a protein with geranylgeranyl pyrophosphate synthase activity such as AtGGPS6. In planta, the protein was shown to be localized in the mitochondria of hypocotyl epidermal cells.
   enzyme: geranylgeranyl pyrophosphate synthase [Hevea brasiliensis], encoded by hbgg; evidence: PMID 12531482. Note: A cDNA of Hevea brasiliensis (hggp) was shown to encode for a protein with geranylgeranyl diphosphate synthase activity (GGPP synthase). The protein, expressed in E.coli and purified, has a broad pH profile with a wide optimum range around 8-9. The enzyme is inactive when assayed in metal-free buffer, and the activity is recovered upon addition of Mg2+ or Mn2+ to the reaction mixture (optima: 5 mM and 0.1 mM, respectively). The enzyme is predicted to be targeted to the chloroplast although this assertion has not been experimentally verified.
   enzyme: geranylgeranyl diphosphate synthase [Arabidopsis thaliana], encoded by SPS2 (AT1G17050); located in chloroplast; evidence: PMID 15653808, 12437513, 15784989. Note: The Arabidopsis thaliana SPS2 gene was shown to encode a protein with polyprenyl diphosphate synthase activity. This was assessed by phenotypical complementation of the Schizosaccharomyces pombe mutant strains Δdps1 and Δdls1 (note that the recombinant protein was a 45-aminoacid mitochondrial targeting signal from Ppt1, which is known to be located in the mitochondria) and the purification and assay of a recombinant form of the protein. Arabidopsis thaliana possesses two isozymes that catalyze the same reaction. SPS2 supplies the precursor of the plastoquinone side-chain, while SPS1 contributes to the biosynthesis of the ubiquinone side-chain. Characterization of the enzyme in vitro shows that SPS2 can use FPP or GGPP as substrates and catalyzes the formation of a variety of polyprenyl diphosphate products ranging from C25 (geranylgeranyl pyrophosphate) to C45 (all-trans-nonaprenyl diphosphate) (SPP) but the majority is released as SPP, especially when GGPP is used as the substrate. GGPP is the preferred substrate over FPP for SPS2 and SPS1
   enzyme: geranylgeranyl pyrophosphate synthase [Arabidopsis thaliana], encoded by GGPS3 (AT3G14550); evidence: PMID 10759500. Note: The Arabidopsis thaliana gene GGPS3 when expressed in recombinant E.coli was shown to encode for a protein catalyzing the condensation of farnesyl pyrophosphate (FPP) and isopentenyl pyrophosphate (IPP) to produce geranylgeranyl diphosphate (GGPP). In planta, this geranylgeranyl pyrophosphate synthase was shown to be translocated into pea chloroplasts; a result that was confirmed by the detection of the GFP-fused protein in the chloroplasts of epidermal cells and leaf guard cells, and in the etioplasts of roots.
   enzyme: geranylgeranyl pyrophosphate synthase [Arabidopsis thaliana], encoded by GGPS2 (AT2G23800); evidence: PMID 10759500, 9150607. Note: The Arabidopsis thaliana gene GGPS2 when expressed in recombinant E.coli was shown to encode for a protein catalyzing the condensation of farnesyl pyrophosphate (FPP) and isopentenyl pyrophosphate (IPP) to produce geranylgeranyl diphosphate (GGPP). In the same study, Arabidopsis GGPS2 was expressed in a strain of E.coli containing all the metabolic E. uredovora genes required for the biosynthesis of carotenoids from GGPP. This systems uses a visible screen (yellow color) to determine the expression of a protein with geranylgeranyl pyrophosphate synthase activity such as AtGGPS2. In planta, the protein was shown to be localized in the endoplasmic reticulum of epidermal cells and leaf guard cells, most likely in its membrane.

Genes (12): GGPS1-C, AT3G29430, GGPS4, GGPS1, GGPP, SPS1, GGPS6, hbgg, AT3G32040, SPS2, GGPS3, GGPS2

This is the pathway geranylgeranyl pyrophosphate biosynthesis

Identifier: PWY-5120
Pathway class: Geranylgeranyl Diphosphate Biosynthesis
Part of: superpathway of phylloquinol biosynthesis; taxadiene biosynthesis (engineered); superpathway of geranylgeranyl pyrophosphate biosynthesis II (via MEP); superpathway of geranylgeranylpyrophosphate biosynthesis I (via mevalonate)
Linked pathways: geranylgeranyl pyrophosphate -> superpathway of carotenoid biosynthesis in plants -> ent-kaurene biosynthesis I -> phytyl pyrophosphate biosynthesis; (2E,6E)-farnesyl pyrophosphate -> trans, trans-farnesyl pyrophosphate biosynthesis; 3-methylbut-3-en-1-yl pyrophosphate -> methylerythritol phosphate pathway I -> mevalonate pathway I (eukaryotes and bacteria)
References: PMID 12427975, 10759500

Summary:
General Information: Geranylgeranyl pyrophosphate (GGPP) is a crucial compound involved in the biosynthesis of a variety of terpenoids including chlorophylls, carotenoids, tocopherols, plastoquinones, and the plant hormones gibberellin and abscisic acid [PMID 12427975]. Moreover, GGPP is also used in posttranslational modifications of proteins (geranylgeranylation) which is important for membrane adhesion as well as the function of some proteins [PMID 11500541, 16183844]. In plants, GGPP is synthesized in two compartments at least: the cytosol and plastids. In both these compartments the formation of GGPP from isopentenyl pyrophosphate (IPP) and dimethylallyl pyrophosphate (DMAPP) is achieved through the same sequence of reactions, but the origin of the IPP and DMAPP differs. In the plastid, these compounds come from the methylerythritol phosphate pathway I whereas in the cytosol, they come from the mevalonate pathway I. The metabolic fate of GGPP also differs in the two compartments. Cytosolic GGPP is primarily used for protein geranylgeranylation whereas plastidic GGPP is used as an input into many important metabolic pathways [PMID 12427975].
